Relations of Homo sapiens CUL2 in Comparative Toxicogenomics Database, through Pathway Commons
Pathway Commons computed the links between genes from records about chemicals. Many just mean that two genes share a chemical or a treatment in the cited papers.

CUL2 changes the state of CASP3 [PMID 31645432]; MAF1 [PMID 31645432].
CUL2 has its expression controlled by FGF2 [PMID 37664457]; TNF.
CUL2 has its state changed by AQP7 [PMID 11972053, 32406909]; AQP9 [PMID 11972053, 19341753, 32406909]; AS3MT [PMID 28537708, 32406909]; CTSL [PMID 23968587, 32406909]; GSTO1 [PMID 16930657, 32406909]; PNP [PMID 12928150, 19248796, 32406909]; SLCO1B1 [PMID 16479312, 32406909].
CUL2 is affected by 2,3,7,8-tetrachlorodibenzodioxine [PMID 19684285]; 4,4'-sulfonyldiphenol [PMID 34186270]; Aflatoxin B2 alpha [PMID 30157460]; Arsenic [PMID 25304211]; Arsenic Trioxide [PMID 20458559]; CGP 52608 [PMID 28238834]; Chitosamine [PMID 18173918]; Glucosamine [PMID 18173918]; Lactic Acid [PMID 30851411]; Nor-9-carboxy-delta9-THC [PMID 30521419]; aristolochic acid A [PMID 33212167]; arsenite(3-) [PMID 32406909]; benzatropine [PMID 34122009]; clozapine [PMID 34122009]; dicrotophos [PMID 28302478]; diethylstilbestrol [PMID 36621641]; dinophysistoxin 1 [PMID 28939011]; genistein [PMID 15256057]; ivermectin [PMID 32959892]; methylmercury chloride [PMID 28001369]; ozone [PMID 35430440]; paracetamol [PMID 26690555, 29067470]; sunitinib [PMID 31533062]; temozolomide [PMID 31758290]; uranium atom [PMID 15672453].
CUL2 is affected by valproic acid [PMID 23179753, 25979313].
CUL2 is in a complex with G3BP1; RORA.